One subsystem of OptFlux repository model iBP722, a genome-scale metabolic model of an organism that the file does not name: 1 reaction and 1 gene.
The model file names no subsystems; reactions are grouped by the subsystem or pathway that their identifiers have in BiGG, VMH, KEGG or MetaCyc, so a group may be only a fragment of its pathway.

reaction | equation | compartment | EC | gene rule | PMID
D-fructose 1-phosphate D-glyceraldehyde-3-phosphate-lyase | D-Fructose 1-phosphate <-> D-Glyceraldehyde + Glycerone phosphate | cytosol | 4.1.2.13 | Asuc_0536 | -

Subsystem: Fructose and mannose metabolism